Candidate Homo sapiens genes, from OCR of the figure and alias matching: DLG4, CASP10, AKT3, CASP8, CASP6, CASP7, NOS1, CASP9, CASP5, CREB5, CREB3, CASP3, AKT1, AKT2, LBP, ATF2, CASP4, CREB3L1, CASP12, CREB3L2, CASP14, CASP1, CREB3L3, CREM, CREB3L4, CREB1, CASP2, ATF1

Caption: A schematic picture showing the neuroprotective effects of LBP through inhibiting the NR2B signaling pathway and activating the NR2A signaling pathway against ischemic/hypoxia injury.
Paper: Neuroprotective Mechanisms of Lycium barbarum Polysaccharides Against Ischemic Insults by Regulating NR2B and NR2A Containing NMDA Receptor Signaling Pathways. Zhongshan Shi, et al. Front Cell Neurosci. 2017;11:288. PMC5623723, F8
Pathway figure: Schematic picture showing the neuroprotective effects of LBP through inhibiting the NR2B signaling pathway and activating the NR2A signaling pathway against ischemic/hypoxia injury
